# PLCB1 mutation
KEGG variant 23236v1, Homo sapiens
Type: Loss of function
Gene: PLCB1  1-phosphatidylinositol 4,5-bisphosphate phosphodiesterase beta-1 isoform a

## Variations
  mutations; OmimVar: 607120

## Networks
  Calcium signaling (nt06528)

## Diseases
  Early infantile epileptic encephalopathy (H00606)

## References
  Schoonjans AS et al. PLCB1 epileptic encephalopathies; Review and expansion of the phenotypic spectrum. Eur J Paediatr Neurol 20:474-9 (2016) PMID:26818157
